Regulon: Zur regulon
Species: Clostridium butyricum 5521
Database: RegPrecise 3
Biological process: Zinc homeostasis
Effector: Zinc ion, (Zn2+)
Regulator family: FUR
Regulator locus tag: CBY_0017
Regulog: Zur - Clostridia-1
Regulator type: Transcription factor
Regulation mode: repressor
Size: 5 genes in 4 operons
Method: comparative genomics reconstruction; positions are relative to the first gene's start codon

Regulated operons:
- znuC-znuB. Site: ATATTGCAAATCATTTGCAGATA at -128 (score 6). Genes: znuC (CBY_3660): Zinc ABC transporter, ATP-binding protein ZnuC; znuB (CBY_3661): Zinc ABC transporter, inner membrane permease protein ZnuB.
- znuA. Site: CAAATGCAAATCATATGCAAAAT at -33 (score 5.9). Genes: znuA (CBY_3975): Zinc ABC transporter, periplasmic-binding protein ZnuA.
- rpsD2. Sites: AAAATGATAATGAATTTCATTTA at -101 (score 5.6); ATAATGAATTTCATTTACATTTA at -95 (score 5.1). Genes: rpsD2 (CBY_3339): SSU ribosomal protein S4p paralog.
- feoA. Site: ATATTGAAAATTATTTGCATTTA at -88 (score 6.4). Genes: feoA (CBY_1468): ferrous iron transport protein A.
